A brief summary of the intracellular Hippo pathway in mammals
Hippo Pathway: An Emerging Regulator of Craniofacial and Dental Development. J. Wang, et al. J Dent Res. 2017 Oct;96(11):1229-1237. PMC5613881, F1

A brief summary of the intracellular Hippo pathway in mammals. The core Hippo pathway in mammals is composed of evolutionarily conserved kinases, including the Mst1/2 (Hpo in Drosophila), Sav1 (Sav in Drosophila), and Lats1/2 (Wts in Drosophila) kinases. When Hippo signaling is active, this kinase cascade is sequentially phosphorylated as shown, eventually resulting in the phosphorylation of Yap and Taz to promote their interaction with 14-3-3 protein and their degradation in the cytoplasm. Without repression by Hippo signaling, Yap and Taz can shuttle into the nucleus and bind to transcription factors (e.g., Tead) to regulate the transcription of target genes involved in different physiologic processes, such as cell proliferation, differentiation, and migration.

Possible Homo sapiens genes, matched automatically to the figure's text: MST1, LATS1, LATS2
